TENT5D (Homo sapiens): relations recorded in Comparative Toxicogenomics Database

TENT5D is affected by 2-palmitoylglycerol [PMID 37199045]; aflatoxin B1 [PMID 27153756, 30157460]; benzo[a]pyrene [PMID 27901495].